growth differentiation factor 3
KEGG ortholog K22672
Symbol: GDF3

## Pathways
* Cytokine-cytokine receptor interaction (map04060)

## Diseases
* Klippel-Feil syndrome (H00852)
* Microphthalmia (H01027)

## Functional classification
* KEGG Orthology (KO) > Brite Hierarchies > Protein families: signaling and cellular processes > Cytokines and neuropeptides
* Cytokines and neuropeptides > Cytokines > Transforming growth factors (RSTK binding)

## Genes in model organisms
* Homo sapiens (human): GDF3
* Mus musculus (house mouse): Gdf3
* Rattus norvegicus (rat): Gdf3
* Danio rerio (zebrafish): gdf3

## References
* McPherron AC and Lee SJ. GDF-3 and GDF-9: two new members of the transforming growth factor-beta superfamily containing a novel pattern of cysteines. J Biol Chem 268:3444-9 (1993) PMID:8429021
